HOM3 (SGD:S000000854)
Organism: Saccharomyces cerevisiae S288C
Type: Gene Ontology causal activity model

Annotated activities:
- HOM3 has aspartate kinase activity [PMID 18626862]
- HOM3 acts in L-homoserine biosynthetic process [PMID 18626862, PMID 4380684]
Other statements:
- HOM3 (located in cytoplasm) [PMID 14562095]